Curated chemical-gene interactions, Comparative Toxicogenomics Database
Organism: Bos taurus

Interactions in context:
- CAT protein affects the susceptibility to the compound (PMID 21239512)
- CAT protein inhibits the reaction [the compound results in increased abundance of Free Radicals] (PMID 21239512)

Compound: Tobacco Smoke Pollution (MeSH D014028)
